Pathway figure: Example of disease curation and visualization in Reactome
Paper: The Reactome pathway knowledgebase. David Croft, et al. Nucleic Acids Res. 2014 Jan 1;42(Database issue):D472-D477. PMC3965010, F1
Text mining of the figure suggests these Homo sapiens genes: SLC37A1, SLC37A4, G6PC2, CLC, CIC
Text mining of the figure suggests these Mus musculus genes: Slc37a1, Slc37a4, G6pc2, Cic

Caption: Example of disease curation and visualization in Reactome. The normal process of glucose export from the liver under fasting conditions (A) is disrupted by mutations that block glucose-6-phosphate hydrolysis within the endoplasmic reticulum (B) or the transport of glucose 6-phosphate and orthophosphate (Pi) between the endoplasmic reticulum and the cytosol (C).
